Gm15551 mouse PMID:35645339
Organism: Mus musculus
Type: Gene Ontology causal activity model
Gene products: Gm15551

Activities in causal order:
1. activity of Gm15551 [PMID 35645339]
   occurs in: adipose tissue [PMID 35645339]

2. activity of Gm15551 [PMID 35645339]
   is causally upstream of or within response to nutrient levels [PMID 35645339]

3. activity of Gm15551 [PMID 35645339]
   is causally upstream of or within step 4 (response to xenobiotic stimulus) [PMID 35645339]

4. response to xenobiotic stimulus
   occurs in: adipocyte [PMID 35645339]
   isoproterenol or CL316243

5. activity of Gm15551 [PMID 35645339]
   is causally upstream of or within step 6 (response to temperature stimulus) [PMID 35645339]

6. response to temperature stimulus
   occurs in: adipocyte [PMID 35645339]